iNJ661: Redox Metabolism
Organism: Mycobacterium tuberculosis H37Rv
35 reactions and 43 genes.

1. QRr
   H+ + NADPH + Ubiquinone <-> NADP+ + Ubiquinol  (cytosol)
   Genes: Rv3777

2. Cyanide sulfurtransferase, EC 2.8.1.1
   Hydrogen cyanide + Thiosulfate <-> H+ + Sulfite + Thiocyanate  (cytosol)
   Genes: sseB

3. Peroxidase (multiple substrates), EC 1.11.1.7, 1.11.1.21, 1.11.1.6
   Hydrogen peroxide + Methanol -> Formaldehyde + 2 H2O  (cytosol)
   Genes: katG

4. Aldehyde dehydrogenase  formaldehyde  NAD, EC 1.2.1.46
   Formaldehyde + H2O + NAD+ -> Formate + 2 H+ + NADH  (cytosol)
   Genes: adhC or Rv1895 or mscR

5. FORMCOAL
   ATP + CoA + Formate <-> AMP + Formyl-CoA(4-) + Diphosphate  (cytosol)

6. Formyl coa hydrolase, EC 3.1.2.10
   Formyl-CoA(4-) + H2O -> CoA + Formate + H+  (cytosol)
   Genes: tesB2

7. Formate-hydrogen lyase
   Formate + H+ -> CO2 + Hydrogen  (cytosol)
   Genes: hycD

8. MDFDH
   Mycothiol conjugated methanol + NAD+ <-> H+ + Mycothiol conjugated aldehyde + NADH  (cytosol)
   Genes: Rv1895

9. MSHOXH
   H2O + Mycothiol conjugated aldehyde -> Formate + H+ + Mycothiol (reduced)  (cytosol)

10. MYCTR2
   Oxidized glutathione + 2 Mycothiol (reduced) <-> 2 Reduced glutathione + Mycothiol (oxidized - dimer)  (cytosol)
   Genes: mtr

11. MYCTR
   2 Mycothiol (reduced) + NADP+ <-> H+ + Mycothiol (oxidized - dimer) + NADPH  (cytosol)
   Genes: mtr

12. BMNMSHS
   Bimane + Mycothiol (reduced) -> Bimane conjugated mycothiol (mtb) + 2 H+  (cytosol)

13. MSHAMID
   Bimane conjugated mycothiol (mtb) + H2O -> Acetyl-cystine-bimane + 1D-myo-inositol 2-deoxy-D-glucopyranoside  (cytosol)
   Genes: mca

14. Cys-1D-myo-inositol 2-deoxy-D-glucopyranoside synthase
   ATP + L-Cysteine + 1D-myo-inositol 2-deoxy-D-glucopyranoside -> AMP + Cys-1D-myo-inositol 2-deoxy-D-glucopyranoside + 2 H+ + Diphosphate  (cytosol)
   Genes: mshC

15. Mycothiol synthase
   Acetyl-CoA + Cys-1D-myo-inositol 2-deoxy-D-glucopyranoside -> CoA + Mycothiol (reduced)  (cytosol)
   Genes: mshD

16. IACGAMS
   N-Acetyl-D-glucosamine + 1D-myo-Inositol 1-phosphate -> 1D-myo-inositol 2-Acetamido-2-deoxy-D-glucopyranoside + Phosphate  (cytosol)
   Genes: mshA

17. 1D-myo-inositol 2-Acetamido-2-deoxy-D-glucopyranoside deacetylase
   H2O + 1D-myo-inositol 2-Acetamido-2-deoxy-D-glucopyranoside -> Acetate + 1D-myo-inositol 2-deoxy-D-glucopyranoside  (cytosol)
   Genes: mshB

18. FRDO, EC 1.18.1.2
   Reduced ferredoxin + NADP+ <-> Oxidized ferredoxin + H+ + NADPH  (cytosol)
   Genes: Rv2454c and Rv2455c

19. NO
   Nitric oxide + Superoxide anion -> Nitrate  (cytosol)

20. NADH dehydrogenase (ubiquinone-8 )
   H+ + NADH + Ubiquinone-8 -> NAD+ + Ubiquinol-8  (cytosol)
   Genes: nuoN and nuoE and nuoA and nuoL and nuoJ and nuoH and nuoI and nuoF and Rv0082 and nuoD and nuoB and nuoM and nuoC and nuoK

21. Glutathione synthetase, EC 6.3.2.3
   ATP + Gamma-L-Glutamyl-L-cysteine + Glycine -> ADP + Reduced glutathione + H+ + Phosphate  (cytosol)

22. NADH2r
   H+ + NADH + Ubiquinone <-> NAD+ + Ubiquinol  (cytosol)
   Genes: nuoN and nuoE and nuoA and nuoL and nuoJ and nuoH and nuoI and nuoF and Rv0082 and nuoD and nuoB and nuoM and nuoC and nuoK

23. CYTBD2
   2 H+ [cytosol] + Menaquinol 8 [cytosol] + 0.5 O2 [cytosol] -> H2O [cytosol] + 2 H+ [extracellular space] + Menaquinone 8 [cytosol]
   Genes: cydD and cydB and cydC and cydA

24. Cytochrome oxidase bd (ubiquinol-8: 2 protons)
   2 H+ [cytosol] + 0.5 O2 [cytosol] + Ubiquinol-8 [cytosol] -> H2O [cytosol] + 2 H+ [extracellular space] + Ubiquinone-8 [cytosol]
   Genes: cydD and cydB and cydC and cydA

25. CYO1a
   2 Ferricytochrome c [cytosol] + 2 H+ [cytosol] + Ubiquinol [cytosol] -> 2 Ferrocytochrome c [cytosol] + 2 H+ [extracellular space] + Ubiquinone [cytosol]
   Genes: qcrA and qcrB and qcrC

26. Cyanide sulfurtransferase, EC 2.8.1.1
   Hydrogen cyanide + Thiosulfate -> H+ + Sulfite + Thiocyanate  (cytosol)
   Genes: sseA

27. CODH2r
   Carbon monoxide + 2 Ferredoxin (oxidized) 2[4Fe-4S] + H2O <-> CO2 + 2 Ferredoxin (reduced) 2[4Fe-4S] + 2 H+  (cytosol)
   Genes: Rv0373c and Rv0375c and Rv0374c

28. Catalase, EC 1.11.1.21, 1.11.1.6
   2 Hydrogen peroxide -> 2 H2O + O2  (cytosol)
   Genes: katG

29. FETRANS
   Iron(II) mycobactin T <-> Fe2+ + Mycobactin T  (cytosol)

30. FRDO3r
   Reduced adrenal ferredoxin + 2 NAD+ <-> Oxidized adrenal ferredoxin + 2 NADH  (cytosol)
   Genes: fprA or fprB

31. FRDO2r, EC 1.18.1.6
   Reduced adrenal ferredoxin + 2 NADP+ <-> Oxidized adrenal ferredoxin + 2 NADPH  (cytosol)
   Genes: fprA or fprB

32. CODH3
   Oxidized adrenal ferredoxin + 2 Carbon monoxide + 2 H2O -> Reduced adrenal ferredoxin + 2 CO2 + 2 H+  (cytosol)
   Genes: Rv0373c and Rv0375c and Rv0374c

33. CMCBTFU
   Iron(III) chelated carboxymycobactin T (R=8 carbon, final carbon is carboxyl group) -> Carboxymycobactin T (R=8 carbon, final carbon is carboxyl group) + Iron (Fe3+)  (cytosol)

34. CMCBTFL
   Carboxymycobactin T (R=8 carbon, final carbon is carboxyl group) [cytosol] + Iron (Fe3+) [extracellular space] -> Iron(III) chelated carboxymycobactin T (R=8 carbon, final carbon is carboxyl group) [cytosol]

35. Fe(III) reduction
   FADH2 + 2 Iron (Fe3+) -> FAD + 2 Fe2+ + 2 H+  (cytosol)

Genes: Rv3777, sseB, katG, mshD, mca, Rv1895, mshB, mshA, Rv2454c, Rv2455c, fprA, fprB, nuoN, nuoE, nuoA, nuoL, nuoJ, nuoH, nuoI, nuoF, Rv0082, nuoD, nuoB, nuoM, nuoC, nuoK, mtr, cydD, cydB, cydC, cydA, qcrA, qcrB, qcrC, sseA, Rv0373c, Rv0375c, Rv0374c, mshC, hycD, tesB2, adhC, mscR